Kinetic measurements of one enzymatic reaction
Bacillus brevis: acetate---CoA ligase (EC 6.2.1.1), tycB (O30408). Source: Aminoacyl-coenzyme A synthesis catalyzed by adenylation domains (PMID 17303131).
  forward direction; rate law Uncompetitive inhibition; recombinant; pH 7.5, 37 °C; concentration(Coenzyme A) 1e-05 to 0.04 M, Ki(Coenzyme A) 0.0126 M
  forward direction; rate law Uncompetitive inhibition; recombinant; pH 8, 37 °C; concentration(Coenzyme A) 1e-05 to 0.04 M, Ki(Coenzyme A) 0.0071 M
Bacillus brevis: acetate---CoA ligase (EC 6.2.1.1), grsA (P0C062). Source: Aminoacyl-coenzyme A synthesis catalyzed by adenylation domains (PMID 17303131).
  forward direction
  forward direction; rate law Uncompetitive inhibition; recombinant; pH 8, 37 °C; Ki(Coenzyme A) 0.0034 M, concentration(Coenzyme A) 1e-05 to 0.04 M

Reaction: ATP + Coenzyme A + Phenylalanine <-> Diphosphate + AMP + Phenylalanyl-CoA (SABIO-RK)